Nitrate reduction (assimilation) in Aspergillus nidulans (strain FGSC A4 / ATCC 38163 / CBS 112.46 / NRRL 194 / M139) (Emericella nidulans)

Class: Nitrogen metabolism

Member: Nitrite reductase [NAD(P)H], gene niiA, UniProt P22944, EC 1.7.1.4
  NH4(+) + 3 NADP(+) + 2 H2O = nitrite + 3 NADPH + 5 H(+) [RHEA:24632]
  NH4(+) + 3 NAD(+) + 2 H2O = nitrite + 3 NADH + 5 H(+) [RHEA:24628]
  Cofactors: siroheme, [4Fe-4S] cluster, FAD, [2Fe-2S] cluster
